ywjC
Bacillus subtilis 168, DBTBS 4.1

Genes
Genes Synonyms Direction Genome position Function COG ID
ywjC
+ 3818906..3819178

 

Operon evidence: Genome analysis; downstream genes are on the opposite strand
Reference: Presecan E, et al. (1997), Genbank Z49782

Promoters

Binding factor Regulation Location Absolute position Binding seq.(cis-element) Experimental evidence
SigB Promoter -44:+8 3818832..3818883 AAAAATAGGTTTACGACTTGTCAGCTTTGGGAACTTAGGCTATATAAGACAA Price CW, et al. (2001): RACE-PCR DB

Terminator

Terminator sequence Absolute position Position from stop codon Free energy [kcal/mol] Downstream of
AAAAAGGATAGACATCTGTCTATCCTTTTTCTTATGCTCT
     >>>>>>>>    <<<<<<<<
3819194..3819213
16..35
-13.3
ywjC
